MNXR144445: phosphoglycerate kinase

Reaction: Glyceric acid 1,3-biphosphate + ddCDP = ddCTP + 3 H(+) + (2R)-3-phosphoglycerate
Mass and charge balanced.
Compounds:
- Glyceric acid 1,3-biphosphate (MNXM1364465; chebi:89363), C3H8O10P2, charge 0, SMILES O=C(OP(=O)(O)O)C(O)COP(=O)(O)O
- ddCDP (MNXM167609; sabiorkM:21234), C9H15N3O9P2, charge 0, SMILES N=C1C=CN([C@H]2CC[C@@H](COP(=O)(O)OP(=O)(O)O)O2)C(O)=N1
- ddCTP (MNXM155320; sabiorkM:21201), C9H16N3O12P3, charge 0, SMILES N=C1C=CN([C@H]2CC[C@@H](COP(=O)(O)OP(=O)(O)OP(=O)(O)O)O2)C(O)=N1
- H(+) (MNXM1; mnx:PROTON), H, charge 1, SMILES [H+]
- (2R)-3-phosphoglycerate (MNXM727604; chebi:58272), C3H4O7P, charge -3, SMILES O=C([O-])[C@H](O)COP(=O)([O-])[O-]
EC numbers: 2.7.2.3 (phosphoglycerate kinase)

The same reaction in each source database:
- SABIO-RK 7157: Glycerate 3-phosphate + ddCTP = Glycerate 1,3-bisphosphate + ddCDP
